Regulon: sucA regulon
Species: Burkholderia cepacia AMMD
Database: RegPrecise 3
Biological process: Tricarboxylic acid cycle
Regulator family: RF01070
Regulog: sucA - Burkholderia
Regulator type: RNA regulatory element
Size: 3 genes in 1 operons
Method: comparative genomics reconstruction; positions are relative to the first gene's start codon

Regulated operons:
- sucA-sucB-lpdA. Element: CGCAATCCGCTAAAC... at -86 (score 80.8). Genes: sucA (Bamb_1390): 2-oxoglutarate dehydrogenase E1 component (EC 1.2.4.2); sucB (Bamb_1391): Dihydrolipoamide succinyltransferase component (E2) of 2-oxoglutarate dehydrogenase complex (EC 2.3.1.61); lpdA (Bamb_1392): Dihydrolipoamide dehydrogenase of 2-oxoglutarate dehydrogenase (EC 1.8.1.4).
